MNXR186170: reaction in the MetaNetX namespace

Reaction: dodecanoyl-CoA + 2 FERROCYTOCHROME-B5 + O2 = (9E)-dodecenoyl-CoA + 2 FERRICYTOCHROME-B5 + 2 H2O
Not balanced or not checked.
Compounds:
- dodecanoyl-CoA (MNXM1092909; chebi:57375), C33H54N7O17P3S, charge -4, SMILES CCCCCCCCCCCC(=O)SCCNC(=O)CCNC(=O)[C@H](O)C(C)(C)COP(=O)([O-])OP(=O)([O-])OC[C@H]1O[C@@H](N2C=NC3=C2N=CN=C3N)[C@H](O)[C@@H]1OP(=O)([O-])[O-]
- FERROCYTOCHROME-B5 (MNXM726613; seedM:cpd27031), C34H30FeN4O4*, charge -2, SMILES [*][Fe-2]123N4C5=CC6=C(C=C)C(C)=C(C=C7C(C)=C(CCC(=O)[O-])C(=[N+]71)[CH+]C1=C(CCC(=O)[O-])C(C)=C(C=C4C(C=C)=C5C)N12)N63
- O2 (MNXM735438; chebi:15379), O2, charge 0, SMILES O=O
- (9E)-dodecenoyl-CoA (MNXM147641; metacycM:CPD-17795), C33H52N7O17P3S, charge -4, SMILES CC/C=C/CCCCCCCC(=O)SCCNC(=O)CCNC(=O)[C@H](O)C(C)(C)COP(=O)([O-])OP(=O)([O-])OC[C@H]1O[C@@H](N2C=NC3=C2N=CN=C3N)[C@H](O)[C@@H]1OP(=O)([O-])[O-]
- FERRICYTOCHROME-B5 (MNXM726595; seedM:cpd27029), C34H30FeN4O4*, charge -1, SMILES [*][Fe-]123N4C5=CC6=C(C=C)C(C)=C(C=C7C(C)=C(CCC(=O)[O-])C(=[N+]71)[CH+]C1=C(CCC(=O)[O-])C(C)=C(C=C4C(C=C)=C5C)N12)N63
- H2O (WATER; mnx:WATER), H2O, charge 0, SMILES [H]O[H]

The same reaction in each source database:
- ModelSEED rxn45216: O2 + 2 H+ + Lauroyl-CoA + 2 FERROCYTOCHROME-B5 = 2 H2O + 2 FERRICYTOCHROME-B5 + (9E)-dodecenoyl-CoA
